Reaction: GTP + Adenosyl cobinamide phosphate <-> Diphosphate + Adenosine-GDP-cobinamide (SABIO-RK)

Methanocaldococcus jannaschii: adenosylcobinamide-phosphate guanylyltransferase (EC 2.7.7.62).
  GTP + Adenosyl cobinamide phosphate => Adenosine-GDP-cobinamide + Diphosphate; rate law Pseudo first order; recombinant; pH 7.9, 37 °C; kcat 4.7 ± 0.5 s^-1, concentration(Adenosyl cobinamide phosphate) 0 to 0.0001 M, concentration(GTP) 0.002 M, concentration(unknown compound) 5.75e-08 M, Km(Adenosyl cobinamide phosphate) 1.84e-05 ± 1.1e-06 M, kcat/Km(Adenosyl cobinamide phosphate) 2.6e+05 M^-1 s^-1
  Adenosyl cobinamide phosphate + GTP => Diphosphate + Adenosine-GDP-cobinamide; rate law Pseudo first order; recombinant; pH 7.9, 37 °C; concentration(unknown compound) 5.75e-08 M, kcat 1.8 ± 0.2 s^-1, concentration(Adenosyl cobinamide phosphate) 0.0001 M, kcat/Km(GTP) 7.5e+05 M^-1 s^-1, Km(GTP) 2.4e-06 ± 3e-07 M